D-myo-Inositol 1,3-bisphosphate
KEGG compound C04062
Also called: 1D-myo-Inositol 1,3-bisphosphate; myo-Inositol 1,3-bisphosphate; Inositol 1,3-bisphosphate

[Properties]
- Formula: C6H14O12P2
- Exact mass: 339.9961
- Mol weight: 340.12

[Reactions]
- D-myo-Inositol 1,3-bisphosphate + H2O <=> Inositol 1-phosphate + Orthophosphate (R03330, EC 3.1.3.64)
- 1D-myo-Inositol 1,3,4-trisphosphate + H2O <=> D-myo-Inositol 1,3-bisphosphate + Orthophosphate (R10950, EC 3.1.3.66)

[Pathways]
- Inositol phosphate metabolism (map00562)
- Metabolic pathways (map01100)
- Phosphatidylinositol signaling system (map04070)

[Cross-references]
- CAS: 103597-56-4
- PubChem: 6759
- ChEBI: 18225
- PDB-CCD: ITP[PDBj]
- J-GLOBAL: J447.870C
